Reaction: tRNA(adenine34) aminohydrolase
KEGG reaction R10223

Equation:
tRNA adenine + H2O <=> tRNA hypoxanthine + Ammonia

Compounds:
- H2O (C00001, H2O)
- Ammonia (C00014, NH3)
- tRNA adenine (C17324, C10H14N5O7P(C5H8O6PR)n(C5H8O6PR)n)
- tRNA hypoxanthine (C20451, C10H13N4O8P(C5H8O6PR)n(C5H8O6PR)n)

Substrate-product pairs:
- tRNA adenine / tRNA hypoxanthine (RC00477)

Enzymes:
- tRNA(adenine34) deaminase (EC 3.5.4.33)

Orthologs:
- tRNA(adenine34) deaminase (tadA, K11991): Arabidopsis TADA; E. coli tadA

Cross-references:
- RHEA: 43171
